PLCD1, phospholipase C, delta 1 (Homo sapiens)
==============================================

Lipid-related gene in the LIPID MAPS Proteome Database (LMP002087). Gene ID 5333. UniProt P51178.

Synonyms: NDNC3; PLC-III
Map Location: 3p22-p21.3
EC Number: 3.1.4.11
Summary: This gene encodes a member of the phospholipase C family. Phospholipase C isozymes play critical roles in intracellular signal transduction by catalyzing the hydrolysis of phosphatidylinositol 4,5-bisphosphate (PIP2) into the second messengers diacylglycerol (DAG) and inositol triphosphate (IP3). The encoded protein functions as a tumor suppressor in several types of cancer, and mutations in this gene are a cause of hereditary leukonychia. Alternatively spliced transcript variants encoding multiple isoforms have been observed for this gene. [provided by RefSeq, Dec 2011]
Catalytic Activity: 1-phosphatidyl-1D-myo-inositol 4,5- bisphosphate + H(2)O = 1D-myo-inositol 1,4,5-trisphosphate + diacylglycerol.
Cofactor: Name=Ca(2+); Xref=ChEBI
Disease: Nail disorder, non-syndromic congenital, 3 (NDNC3) [MIM
Function: The production of the second messenger molecules diacylglycerol (DAG) and inositol 1,4,5-trisphosphate (IP3) is mediated by activated phosphatidylinositol-specific phospholipase C enzymes. Essential for trophoblast and placental development.
Similarity: Contains 1 C2 domain. {ECO
Similarity: Contains 1 PH domain. {ECO
Similarity: Contains 1 PI-PLC X-box domain. {ECO
Similarity: Contains 1 PI-PLC Y-box domain. {ECO
Similarity: Contains 2 EF-hand domains. {ECO
KEGG pathways: Calcium signaling pathway; Thyroid hormone signaling pathway
Reactome pathways: Synthesis of IP3 and IP4 in the cytosol
GO function: calcium ion binding (IEA); GTPase activating protein binding (IPI); phosphatidic acid binding (IEA); phosphatidylinositol phosphate binding (IEA); phosphatidylinositol phospholipase C activity (TAS); phosphatidylserine binding (IEA); signal transducer activity (IEA)
GO process: angiogenesis (IEA); inositol phosphate metabolic process (TAS); intracellular signal transduction (IEA); labyrinthine layer blood vessel development (IEA); lipid catabolic process (IEA); phospholipid metabolic process (TAS); regulation of cell proliferation (IEA); small molecule metabolic process (TAS)
GO component: cytoplasm (IDA); cytosol (IEA); extracellular vesicular exosome (IDA); plasma membrane (TAS)
Domains: 1-phosphatidylinositol 4,5-bisphosphate phosphodiesterase delta-1; C2 domain; EF-Hand 1, calcium-binding site; EF-hand domain; EF-hand domain pair; PLC-like phosphodiesterase, TIM beta/alpha-barrel domain; Phosphoinositide phospholipase C family; Phospholipase C, phosphatidylinositol-specific , X domain; Phospholipase C, phosphatidylinositol-specific, Y domain; Phospholipase C, phosphoinositol-specific, EF-hand-like; Pleckstrin homology domain; Pleckstrin homology-like domain